# 2-(glutathion-S-yl)-2-methylbut-3-en-1-ol lyase [(3R)-3,4-epoxy-3-methylbut-1-ene-forming]
KEGG reaction R11411

[Equation]
2-(Glutathion-S-yl)-2-methylbut-3-en-1-ol <=> (3R)-3,4-Epoxy-3-methylbut-1-ene + Glutathione

[Compounds]
  Glutathione (C00051, C10H17N3O6S)
  (3R)-3,4-Epoxy-3-methylbut-1-ene (C21373, C5H8O)
  2-(Glutathion-S-yl)-2-methylbut-3-en-1-ol (C21374, C15H25N3O7S)

[Substrate-product pairs]
  (3R)-3,4-Epoxy-3-methylbut-1-ene / 2-(Glutathion-S-yl)-2-methylbut-3-en-1-ol (RC03433)

[Enzymes]
  isoprene-epoxide---glutathione S-transferase (EC 4.4.1.34)

[Cross-references]
  RHEA: 49571
